# peroxiredoxin 2/4
KEGG ortholog K03386
Symbol: PRDX2_4, ahpC
EC: 1.11.1.24

[Pathways]
- Apoptosis - fly (map04214)

[Functional classification]
- KEGG Orthology (KO) > Brite Hierarchies > Protein families: signaling and cellular processes > Exosome
- Enzymes > 1. Oxidoreductases > 1.11  Acting on a peroxide as acceptor > 1.11.1  Peroxidases > 1.11.1.24  thioredoxin-dependent peroxiredoxin
- Exosome > Exosomal proteins > Proteins found in most exosomes

[Genes in model organisms]
- Homo sapiens (human): PRDX4, PRDX2
- Mus musculus (house mouse): Prdx2, Prdx4
- Drosophila melanogaster (fruit fly): Prx4
- Saccharomyces cerevisiae (budding yeast): TSA2, TSA1
- Arabidopsis thaliana (thale cress): AT3G11630, 2-Cys_Prx_B
- Bacillus subtilis subsp. subtilis 168: ykuU
- Rattus norvegicus (rat): Prdx2, Prdx4
- Danio rerio (zebrafish): prdx4
- Schizosaccharomyces pombe (fission yeast): tpx1
- Oryza sativa japonica (Japanese rice): bas1
- Pseudomonas aeruginosa PAO1: PA0848, PA3529
- Synechocystis sp. PCC 6803: sll0755

[Cross-references]
- COG: COG0450
- GO: 0008379

[References]
- Yamamoto H et al. Thioredoxin peroxidase in the Cyanobacterium Synechocystis sp. PCC 6803. FEBS Lett 447:269-73 (1999) PMID:10214959 [Synechocystis]
- Jin DY et al. Regulatory role for a novel human thioredoxin peroxidase in NF-kappaB activation. J Biol Chem 272:30952-61 (1997) PMID:9388242
- Harper VM et al. Peroxiredoxin-2 recycling is inhibited during erythrocyte storage. Antioxid Redox Signal 22:294-307 (2015) doi:10.1089/ars.2014.5950
